A KEGG ortholog group

Functional classification
* KEGG Orthology (KO) > Brite Hierarchies > Protein families: genetic information processing > Transfer RNA biogenesis
* Enzymes > 5. Isomerases > 5.4  Intramolecular transferases > 5.4.99  Transferring other groups > 5.4.99.25  this ortholog
* Transfer RNA biogenesis > Eukaryotic type > tRNA modification factors > Psudouridine synthases
* Transfer RNA biogenesis > Prokaryotic type > tRNA modification factors > Psudouridine synthases

This ortholog is tRNA pseudouridine55 synthase.
KEGG ortholog K03177
Symbol: truB, PUS4, TRUB1
EC: 5.4.99.25

Genes in model organisms
* Homo sapiens (human): TRUB1
* Mus musculus (house mouse): Trub1
* Saccharomyces cerevisiae (budding yeast): PUS4
* Arabidopsis thaliana (thale cress): AT5G14460
* Escherichia coli K-12 MG1655: truB
* Bacillus subtilis subsp. subtilis 168: truB
* Rattus norvegicus (rat): Trub1
* Danio rerio (zebrafish): trub1
* Schizosaccharomyces pombe (fission yeast): pus4
* Oryza sativa japonica (Japanese rice): 4337577
* Mycobacterium tuberculosis H37Rv: truB
* Pseudomonas aeruginosa PAO1: truB
* Synechocystis sp. PCC 6803: truB

Cross-references
* COG: COG0130
* GO: 0009982

References
* Becker HF et al. The yeast gene YNL292w encodes a pseudouridine synthase (Pus4) catalyzing the formation of psi55 in both mitochondrial and cytoplasmic tRNAs. Nucleic Acids Res 25:4493-9 (1997) PMID:9358157
* Gutgsell N et al. Deletion of the Escherichia coli pseudouridine synthase gene truB blocks formation of pseudouridine 55 in tRNA in vivo, does not affect exponential growth, but confers a strong selective disadvantage in competition with wild-type cells. RNA 6:1870-81 (2000) doi:10.1017/s1355838200001588
